aminotransferase
KEGG ortholog K24326
Symbol: wbpG

[Reactions catalysed]
* UDP-2,3-diacetamido-2,3-dideoxy-alpha-D-mannuronate <=> UDP-2,3-dideoxy-2-acetamido-3-acetamidino-alpha-D-mannuronic acid (R12586)

[Pathways]
* O-Antigen nucleotide sugar biosynthesis (map00541)
* Metabolic pathways (map01100)
* Biosynthesis of nucleotide sugars (map01250)

[Genes in model organisms]
* Pseudomonas aeruginosa PAO1: wbpG

[Cross-references]
* COG: COG0037

[References]
* Burrows LL et al. Molecular characterization of the Pseudomonas aeruginosa serotype O5 (PAO1) B-band lipopolysaccharide gene cluster. Mol Microbiol 22:481-95 (1996) PMID:8939432
